A KEGG ortholog group

## Reactions catalysed
- 1-Deoxy-11-oxopentalenate + NADPH + H+ + Oxygen <=> Pentalenolactone D + NADP+ + H2O (R10154)
- 1-Deoxy-11-oxopentalenate + NADPH + H+ + Oxygen <=> Neopentalenolactone D + NADP+ + H2O (R10155)

## Pathways
- Biosynthesis of various antibiotics (map00998)
- Metabolic pathways (map01100)
- Biosynthesis of secondary metabolites (map01110)

## Modules
- Pentalenolactone biosynthesis, farnesyl-PP => pentalenolactone (M00819)

## Functional classification
- Enzymes > 1. Oxidoreductases > 1.14  Acting on paired donors, with incorporation or reduction of molecular oxygen > 1.14.13  With NADH or NADPH as one donor, and incorporation of one atom of oxygen into the other donor > 1.14.13.170  this ortholog
- Enzymes > 1. Oxidoreductases > 1.14  Acting on paired donors, with incorporation or reduction of molecular oxygen > 1.14.13  With NADH or NADPH as one donor, and incorporation of one atom of oxygen into the other donor > 1.14.13.171  neopentalenolactone D synthase

This ortholog is pentalenolactone D synthase.
KEGG ortholog K18091
Symbol: pntE, penE, ptlE
EC: 1.14.13.170, 1.14.13.171

## Cross-references
- COG: COG2072

## References
- Seo MJ et al. Genome mining in Streptomyces. Elucidation of the role of Baeyer-Villiger monooxygenases and non-heme iron-dependent dehydrogenase/oxygenases in the final steps of the biosynthesis of pentalenolactone and neopentalenolactone. Biochemistry 50:1739-54 (2011) doi:10.1021/bi1019786
